Dpep3 (MGI:MGI:1919104)
Organism: Mus musculus
Type: Gene Ontology causal activity model

Annotated activities:
- Dpep3 acts causally upstream of or within proteolysis [PMID 12738806]
- Dpep3 has peptidase activity [PMID 12738806]
- Dpep3 has protein binding; input Rabl2; occurs in testis [PMID 23055941]
Other statements:
- Dpep3 (located in membrane) [PMID 12738806]